Pathway: UMP biosynthesis via salvage pathway
Organism: Streptococcus mutans serotype c (strain ATCC 700610 / UA159)

Class: Pyrimidine metabolism

Sub-pathway: UMP from uracil
Step 1 of 1: Uracil phosphoribosyltransferase, gene upp (SMU_1673), UniProt Q8DST6, EC 2.4.2.9
  UMP + diphosphate = 5-phospho-alpha-D-ribose 1-diphosphate + uracil [RHEA:13017]
  Cofactors: Mg(2+)
  Regulation: Allosterically activated by GTP.
  Function: Catalyzes the conversion of uracil and 5-phospho-alpha-D-ribose 1-diphosphate (PRPP) to UMP and diphosphate.
  Evidence for the pathway: by sequence model

Sub-pathway: UMP from uridine
Step 1 of 1: Uridine kinase, gene udk (SMU_1386), UniProt Q8DTG1, EC 2.7.1.48
  uridine + ATP = UMP + ADP + H(+) [RHEA:16825]
  cytidine + ATP = CMP + ADP + H(+) [RHEA:24674]
  Location: Cytoplasm
  Evidence for the pathway: by sequence model
